An enzyme

Reaction:
  a [histone H3]-N6,N6,N6-trimethyl-L-lysine36 + 2 2-oxoglutarate + 2 O2 = a [histone H3]-N6-methyl-L-lysine36 + 2 succinate + 2 formaldehyde + 2 CO2 (overall reaction)
  (1a) a [histone H3]-N6,N6,N6-trimethyl-L-lysine36 + 2-oxoglutarate + O2 = a [histone H3]-N6,N6-dimethyl-L-lysine36 + succinate + formaldehyde + CO2
  (1b) a [histone H3]-N6,N6-dimethyl-L-lysine36 + 2-oxoglutarate + O2 = a [histone H3]-N6-methyl-L-lysine36 + succinate + formaldehyde + CO2

Reactions in KEGG:
  Protein N6,N6-dimethyl-L-lysine + 2-Oxoglutarate + Oxygen <=> Protein N6-methyl-L-lysine + Succinate + Formaldehyde + CO2 (R09510)
  Protein N6,N6,N6-trimethyl-L-lysine + 2 2-Oxoglutarate + 2 Oxygen <=> Protein N6-methyl-L-lysine + 2 Succinate + 2 Formaldehyde + 2 CO2 (R12459)
  Protein N6,N6,N6-trimethyl-L-lysine + 2-Oxoglutarate + Oxygen <=> Protein N6,N6-dimethyl-L-lysine + Succinate + Formaldehyde + CO2 (R12460)

Substrates:
  [histone H3]-N6,N6,N6-trimethyl-L-lysine36; 2-oxoglutarate; O2; [histone H3]-N6,N6-dimethyl-L-lysine36

Products:
  [histone H3]-N6-methyl-L-lysine36; succinate; formaldehyde; CO2; [histone H3]-N6,N6-dimethyl-L-lysine36

Name of this enzyme: [histone H3]-trimethyl-L-lysine36 demethylase
EC 1.14.11.69
Class: Oxidoreductases > Acting on paired donors, with incorporation or reduction of molecular oxygen > With 2-oxoglutarate as one donor, and incorporation of one atom of oxygen into each donor
Systematic name: [histone H3]-N6,N6,N6-trimethyl-L-lysine36,2-oxoglutarate:oxygen oxidoreductase
Also called: KDM4A (gene name); KDM4B (gene name); RPH1 (gene name); JHDM3A (gene name); JHDM3B (gene name); JMJD2A (gene name); JMJD2B (gene name)

Comment:
  Requires iron(II). This entry describes a group of enzymes that demethylate N-methylated Lys36 residues in the tail of the histone protein H3 (H3K36). This lysine residue can exist in three methylation states (mono-, di- and trimethylated), but this group of enzymes only act on the the tri- and di-methylated forms. The enzymes are dioxygenases and act by hydroxylating the methyl group, forming an unstable hemiaminal that leaves as formaldehyde. Since trimethylation of H3K36 enhances transcription, this enzyme acts as a transcription repressor. The enzymes that possess this activity often also catalyse the activity of EC 1.14.11.66, [histone H3]-trimethyl-L-lysine9 demethylase. cf. EC 1.14.11.27, [histone H3]-dimethyl-L-lysine36 demethylase.

Orthologs:
  [histone H3]-trimethyl-L-lysine9/36 demethylase (KDM4, JMJD2, K06709): human KDM4F, KDM4B, KDM4C, KDM4E, KDM4D, KDM4A
  DNA damage-responsive transcriptional repressor / [histone H3]-trimethyl-L-lysine36 demethylase (RPH1, K19799): budding yeast RPH1
  protein-L-histidine (3S)-3-hydroxylase / [histone H3]-trimethyl-L-lysine4/36 demethylase (RIOX1, NO66, K16914): human RIOX1

History:
  EC 1.14.11.69 created 2019

References:
  Whetstine JR et al. Reversal of histone lysine trimethylation by the JMJD2 family of histone demethylases. Cell 125:467-81 (2006) PMID:16603238
  Klose RJ et al. The transcriptional repressor JHDM3A demethylates trimethyl histone H3 lysine 9 and lysine 36. Nature 442:312-6 (2006) PMID:16732292
  Kim T and Buratowski S. Two Saccharomyces cerevisiae JmjC domain proteins demethylate histone H3 Lys36 in transcribed regions to promote elongation. J Biol Chem 282:20827-35 (2007) PMID:17525156
  Couture JF et al. Specificity and mechanism of JMJD2A, a trimethyllysine-specific histone demethylase. Nat Struct Mol Biol 14:689-95 (2007) PMID:17589523
  Lin CH et al. Heterochromatin protein 1a stimulates histone H3 lysine 36 demethylation by the Drosophila KDM4A demethylase. Mol Cell 32:696-706 (2008) PMID:19061644
  Colmenares SU et al. Drosophila Histone Demethylase KDM4A Has Enzymatic and Non-enzymatic Roles in Controlling Heterochromatin Integrity. Dev Cell 42:156-169.e5 (2017) PMID:28743002
